L-asparagine degradation II

Organisms with evidence: Glycine max, Pisum sativum
Source: PlantCyc 17.0

Steps:
1. a 2-oxo carboxylate + L-asparagine <=> a proteinogenic amino acid + 2-oxosuccinamate (EC 2.6.1.14; 2.6.1.14-RXN)
   enzyme: asparagine aminotransferase [Pisum sativum], gene not recorded; inhibited by L-serine (competitive), carboxymethoxylamine; evidence: PMID 6407397
2. 2-oxosuccinamate + H2O => oxaloacetate + ammonium (EC 3.5.1.3; RXN-6562)
   enzyme: 2-oxosuccinamate deamidase [Pisum sativum], gene not recorded
3. 2-oxosuccinamate + a reduced two electron carrier => 2-hydroxysuccinamate + an oxidized electron carrier (RXN-6561)
   no enzyme is linked to this step in the database
   follows step 1

Identifier: PWY-4002
Pathway class: L-asparagine Degradation
Expected taxonomic range: Embryophyta
References: PMID 6407397

Summary:
Asparagine is the first amino acid discovered in plants, where it is the major nitrogen transport and storage compound. In plants, asparagine is metabolized in two routes, via asparaginase (L-asparagine degradation I) or via asparagine aminotransferase (this pathway). Studies in pea suggested that the predominant route differs in different tissues. The asparaginase pathway predominates in seeds, whereas the aminotransferase pathway predominates in leaves. In the asparagine aminotransferase pathway, the product 2-oxosuccinamate could either be reduced to 2-hydroxysuccinamate or deaminated to oxaloacetate. 2-oxosuccinamate deaminase activity was co-detected with asparagine aminotransferase in soybean leaves. Whereas, feeding experiment using pea leaves showed a high amount of 2- hydroxysuccinamate formed from asparagines. It is not clear which path is more relevant and the consequent reactions that further metabolize 2-hydroxysuccinamate [PMID 6407397].
